MNXR184957: reaction in the MetaNetX namespace

Reaction: a 3-O-[beta-D-GalNAc-(1->4)-beta-D-GlcA-(1->3)-beta-D-GalNAc-(1->4)-beta-D-GlcA-(1->3)-beta-D-Gal-(1->3)-beta-D-Gal-(1->4)-beta-D-Xyl]-L-seryl-[protein] (MNXM148368) = CHONDROITIN (MNXM744176)
Not balanced or not checked.
Compounds:
- a 3-O-[beta-D-GalNAc-(1->4)-beta-D-GlcA-(1->3)-beta-D-GalNAc-(1->4)-beta-D-GlcA-(1->3)-beta-D-Gal-(1->3)-beta-D-Gal-(1->4)-beta-D-Xyl]-L-seryl-[protein] (MNXM148368; metacycM:GalNAc-GlcA-GalNAc-GlcA-Gal-Gal-Xyl-Pr), C48H73N3O38*2, charge -2, SMILES [*]N[C@@H](CO[C@@H]1OC[C@@H](O[C@@H]2O[C@H](CO)[C@H](O)[C@H](O[C@@H]3O[C@H](CO)[C@H](O)[C@H](O[C@@H]4O[C@H](C(=O)[O-])[C@@H](O[C@@H]5O[C@H](CO)[C@H](O)[C@H](O[C@@H]6O[C@H](C(=O)[O-])[C@@H](O[C@@H]7O[C@H](CO)[C@H](O)[C@H](O)[C@H]7NC(C)=O)[C@H](O)[C@H]6O)[C@H]5NC(C)=O)[C@H](O)[C@H]4O)[C@H]3O)[C@H]2O)[C@H](O)[C@H]1O)C([*])=O
- CHONDROITIN (MNXM744176; seedM:cpd36165), C48H73N3O38*3, charge -1, SMILES [*][NH2+][C@@H](CO[C@@H]1OC[C@@H](O[C@@H]2O[C@H](CO)[C@H](O)[C@H](O[C@@H]3O[C@H](CO)[C@H](O)[C@H](O[C@@H]4O[C@H](C(=O)[O-])[C@@H](O[C@@H]5O[C@H](CO)[C@H](O)[C@H](O[C@@H]6O[C@H](C(=O)[O-])[C@@H](O[C@@H]7O[C@H](CO)[C@H](O)[C@H](O[*])[C@H]7NC(C)=O)[C@H](O)[C@H]6O)[C@H]5NC(C)=O)[C@H](O)[C@H]4O)[C@H]3O)[C@H]2O)[C@H](O)[C@H]1O)C([*])=O

The same reaction in each source database:
- ModelSEED rxn43090: GalNAc-GlcA-GalNAc-GlcA-Gal-Gal-Xyl-Pr = CHONDROITIN
